Menaquinone biosynthesis in Chlamydia felis (strain Fe/C-56) (Chlamydophila felis)

Class: Quinol/quinone metabolism

Sub-pathway: menaquinol from 1,4-dihydroxy-2-naphthoate
Step 2 of 2: Demethylmenaquinone methyltransferase, gene menG (CF0778), UniProt Q253I8, EC 2.1.1.163
  a 2-demethylmenaquinol + S-adenosyl-L-methionine = a menaquinol + S-adenosyl-L-homocysteine + H(+) [RHEA:42640]
  Evidence for the pathway: by sequence model
